An enzyme

Reaction:
  5-(methylsulfanyl)-2,3-dioxopentyl phosphate = 2-hydroxy-5-(methylsulfanyl)-3-oxopent-1-enyl phosphate

Reactions in KEGG:
  2,3-Diketo-5-methylthiopentyl-1-phosphate <=> 2-Hydroxy-3-keto-5-methylthiopentenyl-1-phosphate (R07393)

Substrates:
  5-(methylsulfanyl)-2,3-dioxopentyl phosphate

Products:
  2-hydroxy-5-(methylsulfanyl)-3-oxopent-1-enyl phosphate

Pathways:
  Cysteine and methionine metabolism (map00270)
  Metabolic pathways (map01100)

The enzyme described above: 2,3-diketo-5-methylthiopentyl-1-phosphate enolase
EC 5.3.2.5
Class: Isomerases > Intramolecular oxidoreductases > Interconverting keto- and enol-groups
Systematic name: 5-(methylsulfanyl)-2,3-dioxopentyl phosphate keto---enol-isomerase
Also called: DK-MTP-1-P enolase; MtnW; YkrW; RuBisCO-like protein; RLP; 2,3-diketo-5-methylthiopentyl-1-phosphate keto---enol-isomerase

Comment:
  The enzyme participates in the methionine salvage pathway in Bacillus subtilis [2].In some species a single bifunctional enzyme, EC 3.1.3.77, acireductone synthase, catalyses both this reaction and EC 3.1.3.87, 2-hydroxy-3-keto-5-methylthiopentenyl-1-phosphate phosphatase [1].

Orthologs:
  2,3-diketo-5-methylthiopentyl-1-phosphate enolase (mtnW, K08965)

History:
  EC 5.3.2.5 created 2012

References:
  Myers RW et al. Purification and characterization of an enzyme involved in oxidative carbon-carbon bond cleavage reactions in the methionine salvage pathway of Klebsiella pneumoniae. J Biol Chem 268:24785-91 (1993) PMID:8227039
  Ashida H et al. A functional link between RuBisCO-like protein of Bacillus and photosynthetic RuBisCO. Science 302:286-90 (2003) PMID:14551435
